Organism: Saccharomyces cerevisiae S288C
EC: 2.6.1.9

## Reactions catalysed
Imidazole acetol-phosphate + L-Glutamic acid => Oxoglutaric acid + L-histidinol phosphate

Enzyme or complex: histidinol-phosphate aminotransferase (HIS5, UniProt P07172)